Reaction: NADH + H(+) + 2-methylbenzaldehyde = 2-methylbenzyl alcohol + NAD(+)
Mass and charge balanced.

The same reaction in each source database:
- KEGG: 2-Methylbenzyl alcohol + NAD+ <=> 2-Methylbenzaldehyde + NADH + H+
- ModelSEED: NAD + 2-Methylbenzyl alcohol = NADH + H+ + o-Tolualdehyde

Names: R05348; aryl-alcohol dehydrogenase
EC numbers: 1.1.1.90 (aryl-alcohol dehydrogenase)
Source identifiers: KEGG R05348, ModelSEED rxn03650
MetaNetX MNXR109500
